Text mining of the figure suggests these Homo sapiens genes: IL1R1, CNTN2, UBE2L3, IKBKG, CHUK, IKBKB, TNFRSF1A, NFKB1

Caption: UBE2L3 binding with different E3 ubiquitin ligases acts on NF-κB signaling pathway. Upon the stimulation of IL-1R, TAX interacts with UBE2L3 to synthesize the heterotypic chains, resulting in IκB phosphorylation, and the degradation and activation of NF-κB. In the TNFR pathway, UBE2L3 interacts with LUBAC to synthesize first, a linear ubiquitin chain, then there is a linear ubiquitination of NEMO and a phosphorylation of IKKβ, ultimately leading to the activation of NF-κB. While OspG can interact with UBE2L3-Ub conjugates to improve the kinase activity of OspG, which inhibit the activation of NF-κB.
Paper: Mechanism and Disease Association With a Ubiquitin Conjugating E2 Enzyme: UBE2L3. Xiaoxia Zhang, et al. Front Immunol. 2022;13:793610. PMC8899012, F3
Pathway figure: Mechanism and Disease Association With a Ubiquitin Conjugating E2 Enzyme: UBE2L3
